# PLA2G2A
Organism: Homo sapiens

Complexes listed under this subunit:
1. PLA2G2A x6 [PDB; PDB:3u8h, PDB:3u8i, PDB:1ayp, PDB:1poe, PDB:1j1a, PDB:1n28, PDB:5g3n, PDB:1kvo]